# DnaA-homolog protein
KEGG ortholog K10763
Symbol: hda

Functional classification
  KEGG Orthology (KO) > Brite Hierarchies > Protein families: genetic information processing > DNA replication proteins
  DNA replication proteins > Prokaryotic type > DNA Replication Termination Factors > Prevention of re-replication factors

Genes in model organisms
  Escherichia coli K-12 MG1655: hda
  Pseudomonas aeruginosa PAO1: PA0947

Cross-references
  COG: COG0593

References
  Kato J and Katayama T. Hda, a novel DnaA-related protein, regulates the replication cycle in Escherichia coli. EMBO J 20:4253-62 (2001) doi:10.1093/emboj/20.15.4253
